Organism: Homo sapiens

Complexes listed under this subunit:
- [this subunit] x24 [PDB; PDB:3my0]
- [this subunit] x2, GDF2 x4 [PDB; PDB:6sf2]
- BMP10, [this subunit] [PDB; PDB:6sf3, PDB:6sf1]

Subunit: ACVRL1